Tas2r105 (MGI:MGI:2681195)
Organism: Mus musculus
Type: Gene Ontology causal activity model

Annotated activities:
- Tas2r105 acts causally upstream of or within sensory perception of bitter taste [PMID 15759003]